probable cysteine synthase probable O-acetylserine sulfhydrylase (PA2104)

Organism: Pseudomonas aeruginosa PAO1
Location: Cytoplasmic